Coenzyme M biosynthesis in Methanocella paludicola (strain DSM 17711 / JCM 13418 / NBRC 101707 / SANAE)

Class: Cofactor biosynthesis

Member: Cysteate synthase, gene MCP_1992, UniProt D1Z042, EC 2.5.1.76
  O-phospho-L-serine + sulfite + H(+) = L-cysteate + phosphate [RHEA:26486]
  Cofactors: pyridoxal 5'-phosphate
  Evidence for the pathway: by sequence model
